Sat2 (MGI:MGI:1916465)
GO-CAM causal activity model. Organism: Mus musculus.

Annotated activities:
- Sat2 has diamine N-acetyltransferase activity [sequence alignment: PMID 12803540]
- Sat2 acts causally upstream of or within spermine metabolic process [sequence alignment: PMID 12803540]
- Sat2 acts causally upstream of or within spermidine metabolic process [sequence alignment: PMID 12803540]